indole degradation to anthranil and anthranilate

Organisms with evidence: Zea mays
Source: PlantCyc 17.0

Identifier: PWY-7430
Pathway class: Aromatic Compound Degradation
References: PMID 14170321, 697856, 16662784, 5966524

Summary:
An enzyme system has been demonstrated in the leaves of Tecoma stans, a common hedge plant in India, that converts indole to anthranil [PMID 14170321]. While the enzymes associated with this degradation pathway have not been purified, a crude extract of soluble enzymes from the leaves was able to catalyze this transformation in vitro. The compounds 2-formylaminobenzaldehyde and O-aminobenzaldehyde were identified as intermediates. Even though the enzyme(s) involved have not been purified or characterized specifically, it has been shown that the conversion required 3 atoms of oxygen for each molecule of indole that was oxidized. It has also been shown that the enzyme(s) is both FAD- and Cu2+-dependent [PMID 14170321]. A similar enzyme system was later documented in Zea mays. While the system was very similar to the one previosuly reported in having FAD and Cu2+ dependency and similar intermediates, this system formed both anthranilate and anthranil [PMID 697856]. A third system was soon reported from the plant Jasminum grandiflorum. This enzyme, which was also FAD- and Cu2+-dependent, produced only anthranilate. Finally, a second enzyme has been described from Tecoma stans that produced anthranilate. Unlike the three enzymes described earlier, this enzyme did not contain FAD or Cu2+ [PMID 16662784]. Unfortunately none of these enzyme systems were studied in sufficient detail to suggest an accurate mechanism, or even a credible pathway. While the pathway shown here suggests the production of formate, this hypothetical intermediate has never been detected. In Tecoma stans anthranilate was shown to be further degraded into 3-hydroxyanthranilate and 2-aminophenol. The final fate of this degradation route is unclear. Some reports suggested conversion to catechol, others suggested formation of cinnabarinate [PMID 5966524] or isophenoxazine [PMID 14170322, 4166439]. There has been little progress in the field in subsequent years.

Reactions in order:
1. dioxygen + indole => 2-formylaminobenzaldehyde (EC 1.13.11.17; INDOLE-23-DIOXYGENASE-RXN)
   enzyme: indole 2,3-dioxygenase [Zea mays], gene not recorded; evidence: PMID 697856. Note: An indole oxidizing system has been partially purified from the leaves of Zea mays and shown to catalyze the oxidation of indole to anthranilate and anthranil. Enzyme activity depended of FAD and Cu2+ and was optimal at pH 5. While full characterization was not possible with the partially-purified enzyme system, the first product of the indole ring cleavage was trapped and characterized and found to be 2-formylaminobenzaldehyde.
2. 2-formylaminobenzaldehyde + H2O => O-aminobenzaldehyde + formate + H+ (EC 3.5.1; RXN-15187)
   no enzyme is linked to this step in the database
3. O-aminobenzaldehyde + dioxygen + NADPH => anthranilate + NADP+ + H2O (EC 1.14.13; RXN-15191)
   no enzyme is linked to this step in the database
4. O-aminobenzaldehyde + dioxygen + NADPH + H+ => anthranil + NADP+ + H2O (EC 1.14.13; RXN-15188)
   no enzyme is linked to this step in the database
   follows step 2
